Complex: GABA-A receptor, alpha3-beta3-gamma3
Organism: Homo sapiens
Complex Portal accession: CPX-8579
Also called: GABA-A alpha3-beta3-gamma3 receptor; Gamma-aminobutyric acid (GABA-A) receptor; GABA-A (a3-b3-g3) receptor; GABRA3-GABRB3-GABRG3 receptor
Assembly: Heteropentamer

Ligand-gated chloride channel which acts as the main driver of fast inhibitory neurotransmission in the nervous system. GABA (CHEBI:16865), the major inhibitory neurotransmitter in the vertebrate brain, mediates neuronal inhibition by binding to the GABA/benzodiazepine receptor and opening a chloride ion-selective pore. GABA-A receptors assemble in specific combinations of receptor subunits from a pool of nineteen in a cell-type specific manner, giving rise to receptors with distinct distributions and functions in both physiological and disease states. Their many allosteric sites, which bind compounds with anticonvulsant, anti-anxiety, analgesic, sedative and anaesthetic properties make GABA-A receptors attractive drug targets.

Properties: Most GABAA receptors contain one type of alpha and beta subunit, and a single gamma polypeptide in a ratio of 2:2:1; GABA-A receptor, alpha-3/beta-3/gamma-3 (a3b3g3) assembly is thought to contain 2 x a3, 2 x b3 and 1 x g3 subunits, arranged around a central chloride ion channel in a symmetrical fashion. Neurotransmitter binding site is typically at the extracellular interface between two neighboring subunits, where the principal face (+) is made up of three loops (A, B, and C), and the complementary face (-) of three beta-strands and one loop (D, E, F, or G). Binding sites for GABA and benzodiazepine are thought to be at the b3+/a3- and a3+/g3- at the principal and complementary interfaces, respectively. Receptor components comprise an extracellular domain (ECD) rich in beta-sheets, a transmembrane domain (TMD) consisting of four alpha helices, and two intracellular, unstructured loops; a short M1-2 and a longer M3-4 loop, connecting the alpha-helices. The ECDs harbor the sites for the natural agonist GABA and drugs, such as benzodiazepines, while the TMD hosts the binding site for allosteric modulators such as endogenous neurosteroids.

Gene Ontology: GABA-A receptor activity (GO:0004890); chloride channel activity (GO:0005254); gamma-aminobutyric acid signaling pathway (GO:0007214); neurotransmitter receptor activity (GO:0030594); GABA-A receptor complex (GO:1902711)

Components:
1. GABRB3 (Gamma-aminobutyric acid receptor subunit beta-3, UniProt P28472), 2 copies
2. GABRA3 (Gamma-aminobutyric acid receptor subunit alpha-3, UniProt P34903), 2 copies
3. GABRG3 (Gamma-aminobutyric acid receptor subunit gamma-3, UniProt Q99928), 1 copy

Ligands: Gamma-aminobutyric acid (CHEBI:16865); Benzodiazepines (CHEBI:22720); ineffective without the presence of GABA.
Disease: Implicated in a variety of neurological and neuropsychiatric disorders resulting from the dysregulation of GABAergic synapses, including epilepsy, eating disorders, autism and bipolar disorders.
Rhea reactions: RHEA:29823
ChEMBL targets: CHEMBL3885573
Evidence: biological system reconstruction evidence based on paralogy evidence used in manual assertion (ECO:0005546)
References: PMID 29950725, PMID 34417930, PMID 35355020